Organism: Pseudomonas aeruginosa PAO1
Location: Cytoplasmic
General function: pyruvate metabolic process, methylglyoxal catabolic process to D-lactate
Specific function: O-acetylhomoserine aminocarboxypropyltransferase activity, zinc ion binding, lactoylglutathione lyase activity

Gene Ontology:
Function: O-acetylhomoserine aminocarboxypropyltransferase activity; zinc ion binding; lactoylglutathione lyase activity
Process: pyruvate metabolic process; methylglyoxal catabolic process to D-lactate

Protein: lactoylglutathione lyase aldoketomutase, methylglyoxalase; glyoxalase I (gloA3, PA5111); also called glo1